MNXR120593: reaction in the MetaNetX namespace

Reaction: a NifB protein (MNXM164478) + 2 tetra-mu3-sulfido-tetrairon(0) (MNXM732008) = a NifB protein carrying two K-clusters (MNXM164479)
Not balanced or not checked.

The same reaction in each source database:
- MetaCyc RXN-17027: 2 a [4Fe-4S] iron-sulfur cluster + a NifB protein => a NifB protein carrying two K-clusters
